EC 3.2.1.113: mannosyl-oligosaccharide 1,2-alpha-mannosidase (BRENDA) (part 1 of 3)
Reaction: Hydrolysis of the terminal (1->2)-linked alpha-D-mannose residues in the oligo-mannose oligosaccharide Man9(GlcNAc)2
Class: Hydrolases > Glycosylases > Glycosidases, i.e. enzymes that hydrolyse O- and S-glycosyl compounds
Synonyms: (alpha1,2)-mannosidase-I, 1,2-alpha-mannosidase, alpha-(1,2)-mannosidase I, alpha-(1-2)-mannosidase I, alpha-1,2 mannosidase I, alpha-1,2-mannosidase, alpha-1,2-mannosidase IC, alpha-1,2-mannosidaseI, alpha-1-2-mannosidase, alpha-mannosidase, alpha1,2-mannosidase, alpha1,2-mannosidase E-I, alpha1,2-mannosidase E-II, alpha1,2-mannosidases, alpha1,2-specific exomannosidase, alpha1-2-mannosidase I, class I alpha-mannosidase, class I alpha1,2-mannosidase, D2030.1, EDEM1, endoplasmic reticulum alpha-(1-->2)-mannosidase I, endoplasmic reticulum alpha1,2-mannosidase, endoplasmic reticulum mannosidase I, endoplasmic reticulum-type alpha-mannosidase I, ER alpha-1,2-mannosidase, ER alpha1,2-mannosidase I, ER degradation enhancing alpha-mannosidase-like protein 1, ER ManI, ER mannosidase I, ER-alpha-1,2-mannosidase I, ERManI, exo-alpha-1,2-mannanase, FmanIBp, fungal alpha-1,2-mannosidase, glycoprotein processing mannosidase I, Golgi alpha-mannosidase I, Golgi alpha1,2-mannosidase I, Golgi alpha1,2-mannosidase IA, Golgi alpha1,2-mannosidase IB, Golgi alpha1,2-mannosidase IC, Golgi alpha1,2-mannosidase II, Golgi-alpha-mannosidase I, GolgiManI, HMIC, Htm1 protein, Htm1p, Man(9)-alpha-mannosidase, Man1p, Man9-mannosidase, Man9GlcNAc2-specific processing alpha-mannosidase, ManI, MANIa, ManIA2, MANIb, ManIC, mannose-9 processing alpha-mannosidase, mannosidase 1A, mannosidase 1B, mannosidase I, mannosidase, exo-1,2-alpha-, mannosyl oligosaccharide, alpha 1,2-mannosidase, Mas1, MGG_00994.6, MIa, MIa,b,c, MIb, MIc, MII, MIIx, MNS1, MNS2, MNS3, More, N-glycan processing class I alpha-1,2-mannosidase, processing alpha-1,2-mannosidase IC
MetaCyc pathways: protein N-glycosylation processing phase (plants and animals)

Porwoll, S.; Fuchs, H.; Tauber, R. Characterization of a soluble class I alpha-mannosidase in human serum (1999), FEBS Lett., 449, 175-178.
Organisms: Homo sapiens
Substrates and products: Manalpha(1-2)Manalpha(1-6)(Manalpha(1-2)Manalpha(1-3))Manalpha(1-6)Manalpha(1-2)Manalpha(1-2)Manalpha(1-3)Manbeta(1-4)GlcNAc + 4 H2O -> (Man)5GlcNAc + 4 D-mannose (product: products are Man5-8GlcNAc, with Man6GlcNAc being major product)
Metals and ions: Ca2+ (requirement)
Inhibitors (-): 1-deoxymannojirimycin; no inhibition by swainsonine
Source tissue: serum

Vallee, F.; Lal, A.; Moremen, K.W.; Howell, P.L. Purification, crystallization and preliminary X-ray crystallographic analysis of recombinant murine Golgi mannosidase IA, a class I alpha-mannosidase involved in Asn-linked oligosaccharide maturation (1999), Acta Crystallogr. Sect. D, 55, 571-573.
Organisms: Mus musculus
Localisation: membrane (type II membrane protein)

Shigematsu, Y.; Tsukahara, K.; Tanaka, T.; Takeuchi, M.; Ichishima, E. Molecular and enzymic properties of 1,2-alpha-D-mannosidase from Aspergillus saitoi (1986), Curr. Microbiol., 13, 43-46.
Organisms: Aspergillus phoenicis
Substrates and products: baker's yeast mannan + H2O -> ? + D-mannose; Manalpha(1-6)(Manalpha(1-3))Manalpha(1-6)(Manalpha(1-2)Manalpha(1-3))Manbeta(1-4)GlcNAc + H2O -> (Man)5(GlcNAc)2 + D-mannose (as in Taka-amylase A); mannobiose + H2O -> 2 D-mannose
Inhibitors (-): 1-Cyclohexyl-3-(2-morpholinyl-4-ethyl)carbodiimide/glycine methylester; Ag+ (not); Co2+; Cu2+; EDTA (weak); Fe2+; iodoacetic acid (monoiodoacetic acid, 1 mM, weak); mannosamine (not); methyl-alpha-mannoside; Mn2+; no inhibition by 4-nitrophenyl-alpha-mannoside, mannitol, L-mannono-1,4-lactone, PMSF; PCMB (not)
KM: 0.67 mM for mannobiose (pH 5.0)
Source tissue: culture filtrate
Post-translational modification: glycoprotein (19.4% neutral and 3.9% amino sugars)
Subunits: x * 64000, SDS-PAGE
Molecular weight: amino acid composition; 64000 Da (x * 64000, SDS-PAGE)
Temperature optimum: 30 °C (assay at)

Szumilo, T.; Kaushal, G.P.; Hori, H.; Elbein, A.D. Purification and properties of a glycoprotein processing alpha-mannosidase from mung bean seedlings (1986), Plant Physiol., 81, 383-389.
Organisms: Vigna radiata var. radiata
Natural substrates and products: Manalpha(1-2)Manalpha(1-6)(Manalpha(1-2)Manalpha(1-3))Manalpha(1-6)Manalpha(1-2)Manalpha(1-2)Manalpha(1-3)Manbeta(1-4)GlcNAc + 4 H2O -> (Man)5GlcNAc + 4 D-mannose
Substrates and products: Manalpha(1-2)Manalpha(1-6)(Manalpha(1-2)Manalpha(1-3))Manalpha(1-6)Manalpha(1-2)Manalpha(1-2)Manalpha(1-3)Manbeta(1-4)GlcNAc + 4 H2O -> (Man)5GlcNAc + 4 D-mannose (product: after long-term incubation); Manalpha(1-2)Manalpha(1-6)(Manalpha(1-2)Manalpha(1-3))Manalpha(1-6)Manalpha(1-2)Manalpha(1-2)Manalpha(1-3)Manbeta(1-4)GlcNAc + 4 H2O -> (Man)5GlcNAc + 4 D-mannose (product: (Man)7GlcNAc and (Man)6GlcNAc after 4 h, (Man)8GlcNAc, (Man)7GlcNAc, (Man)6GlcNAc and (Man)5GlcNAc after 12 h incubation)
Metals and ions: Ca2+ (activation); Co2+ (slight activation); Cu2+ (slight activation); Fe2+ (slight activation); Mg2+ (not); Mn2+ (slight activation)
Activators (+): Triton X-100 (activation); Triton X-100 (0.1%)
Inhibitors (-): 1,4-Dideoxy-1,4-imino-D-mannitol (not); 1-deoxymannojirimycin; alpha1,2-Linked oligosaccharides; alpha1,3-Linked oligosaccharides; EDTA (Ca2+ restores); mannosamine; no inhibition by mannose, alpha1,6-linked mannose oligosaccharide, castanospermine, deoxynojirimycin, 2,5-dihydroxymethyl-3,4-dihydroxypyrrolidine
Localisation: membrane; microsome
Source tissue: seedling
pH optimum: 6
pH range: 4.8-6.8 (about half-maximal activity at pH 4.8 and 6.8)
Storage: 0-4°C, in buffer with 10% glycerol, purified enzyme, a few days, partially purified enzyme, at least 2 weeks
Purification: affinity chromatography on mannan and mannosamine-Sepharose

Tulsiani, D.R.P.; Hubbard, S.C.; Robbins, P.W.; Touster, O. alpha-D-Mannosidases of rat liver Golgi membranes. Mannosidase II is the GlcNAcMAN5-cleaving enzyme in glycoprotein biosynthesis and mannosidases Ia and IB are the enzymes converting Man9 precursors to Man5 intermediates (1982), J. Biol. Chem., 257, 3660-3668.
Organisms: Rattus norvegicus, Rattus norvegicus Wistar
Protein: male; Wistar [Rattus norvegicus]; Wistar [Rattus norvegicus Wistar]
Natural substrates and products: Manalpha(1-2)Manalpha(1-6)(Manalpha(1-2)Manalpha(1-3))Manalpha(1-6)Manalpha(1-2)Manalpha(1-2)Manalpha(1-3)Manbeta(1-4)GlcNAc + 4 H2O -> (Man)5GlcNAc + 4 D-mannose [Rattus norvegicus, Rattus norvegicus Wistar]
Substrates and products: GlcNAc-(Man)5GlcNAc + H2O -> ? + D-mannose (poor substrate) [Rattus norvegicus]; Manalpha(1-2)Manalpha(1-6)(Manalpha(1-2)Manalpha(1-3))Manalpha(1-6)Manalpha(1-2)Manalpha(1-2)Manalpha(1-3)Manbeta(1-4)GlcNAc + 4 H2O -> (Man)5GlcNAc + 4 D-mannose (best substrate) [Rattus norvegicus, Rattus norvegicus Wistar]; Manalpha(1-2)Manalpha(1-6)(Manalpha(1-3))Manalpha(1-6)(Manalpha(1-2)Manalpha(1-3))Manbeta(1-4)GlcNA + H2O -> ? + D-mannose (hydrolysis at 39% (mannosidase IB) or 67% (mannosidase IA) the rate of (Man)9GlcNAc hydrolysis) [Rattus norvegicus, Rattus norvegicus Wistar]; Manalpha(1-6)(Manalpha(1-3))Manalpha(1-6)(Manalpha(1-2)Manalpha(1-3))Manbeta(1-4)GlcNAcbeta(1-4)GlcNAc-Asn + H2O -> ? + D-mannose (hydrolysis at 18-25% the rate of (Man)9GlcNAc hydrolysis) [Rattus norvegicus, Rattus norvegicus Wistar]; Manalpha(1-6)(Manalpha(1-3))Manalpha(1-6)(Manalpha(1-3))Manbeta(1-4)GlcNAc + H2O -> (Man)4GlcNAc + (Man)3GlcNAc + D-mannose (without alpha1,2-linked mannose residues: poor substrate) [Rattus norvegicus]; mannosidase IA and B are quite similar in substrate specificity [Rattus norvegicus, Rattus norvegicus Wistar]; p-nitrophenyl-alpha-D-mannoside + H2O -> 4-nitrophenol + D-mannose (mannosidase IB: poor substrate, mannosidase IA: no substrate) [Rattus norvegicus]
Inhibitors (-): mannosidase IA and B are quite similar in response to inhibitors [Rattus norvegicus]
Localisation: Golgi membrane [Rattus norvegicus]; membrane [Rattus norvegicus]
Source tissue: liver [Rattus norvegicus]
pH optimum: 6 (mannosidase IA and B) [Rattus norvegicus]
Temperature optimum: 37 °C (assay at) [Rattus norvegicus]
Thermal stability: mannosidase IA and B differ in thermostability [Rattus norvegicus]; 37 °C (24 h, in 0.1 M sodium acetate buffer, pH 5.8, 30% loss of activity) [Rattus norvegicus]; 50 °C (mannosidase IB less stable than IA) [Rattus norvegicus]
Stability: mannosidase IA and B differ in sensitivity to storage in liver cytoplasmic extracts, no interconversion between mannosidase IA and IB during cellulose phosphate chromatography [Rattus norvegicus]
Storage: 2-4°C, in 10 mM potassium phosphate buffer, pH 7.2, 1% Triton X-100, 20% loss within 4 weeks [Rattus norvegicus]
Purification: partial [Rattus norvegicus]

Tabas, I.; Kornfeld, S. Purification and characterization of a rat liver Golgi alpha-mannosidase capable of processing asparagine-linked oligosaccharides (1979), J. Biol. Chem., 254, 11655-11663.
Organisms: Rattus norvegicus, Rattus norvegicus Sprague-Dawley
Protein: male; Sprague-Dawley [Rattus norvegicus]; Sprague-Dawley [Rattus norvegicus Sprague-Dawley]
Natural substrates and products: Manalpha(1-2)Manalpha(1-6)(Manalpha(1-2)Manalpha(1-3))Manalpha(1-6)Manalpha(1-2)Manalpha(1-2)Manalpha(1-3)Manbeta(1-4)GlcNAc + 4 H2O -> (Man)5GlcNAc + 4 D-mannose (product: and (Man)6GlcNAc) [Rattus norvegicus, Rattus norvegicus Sprague-Dawley]
Substrates and products: Man8GlcNAc + H2O -> Man7GlcNAc + D-mannose [Rattus norvegicus]; Manalpha(1-2)Manalpha(1-6)(Manalpha(1-2)Manalpha(1-3))Manalpha(1-6)Manalpha(1-2)Manalpha(1-2)Manalpha(1-3)Manbeta(1-4)GlcNAc + 4 H2O -> (Man)5GlcNAc + 4 D-mannose (i.e. (Man)9GlcNAc, specific for alpha-1,2-linked mannose residues; product: and (Man)6GlcNAc) [Rattus norvegicus, Rattus norvegicus Sprague-Dawley]; Manalpha(1-2)Manalpha(1-6)(Manalpha(1-3))Manalpha(1-6)(Manalpha(1-2)Manalpha(1-2))Manalpha(1-3)Manbeta(1-4)GlcNAcbeta(1-4)GlcNAc-peptide + H2O -> (Man)5(GlcNAc)-peptide + D-mannose [Rattus norvegicus, Rattus norvegicus Sprague-Dawley]; Manalpha(1-2)Manalpha(1-6)(Manalpha(1-3))Manalpha(1-6)(Manalpha(1-2)Manalpha(1-2)Manalpha(1-3))Manbeta(1-4)GlcNAc + H2O -> ? + D-mannose [Rattus norvegicus, Rattus norvegicus Sprague-Dawley]; Manalpha(1-2)Manalpha(1-6)(Manalpha(1-3))Manalpha(1-6)(Manalpha(1-2)Manalpha(1-3))Manbeta(1-4)GlcNA + H2O -> ? + D-mannose [Rattus norvegicus, Rattus norvegicus Sprague-Dawley]; Manalpha(1-6)(Manalpha(1-3))Manalpha(1-6)(Manalpha(1-2)Manalpha(1-3))Manbeta(1-4)GlcNAcbeta(1-4)GlcNAc-Asn + H2O -> ? + D-mannose [Rattus norvegicus]; Manalpha(1-6)(Manalpha(1-3))Manalpha(1-6)(Manalpha(1-3))Manbeta(1-4)GlcNAc + H2O -> (Man)4GlcNAc + (Man)3GlcNAc + D-mannose (without alpha1,2-linked mannose residues: poor substrate) [Rattus norvegicus]
Inhibitors (-): Co2+ (weak) [Rattus norvegicus]; Cu2+ [Rattus norvegicus]; EDTA (weak) [Rattus norvegicus]; Tris/maleate [Rattus norvegicus]
KM: 0.1 mM for Man8GlcNAc (37°C, pH 6.5) [Rattus norvegicus]
Localisation: Golgi membrane [Rattus norvegicus]; membrane [Rattus norvegicus]
Source tissue: liver [Rattus norvegicus]
pH optimum: 6-6.5 ((Man)8(GlcNAc)2-peptide as substrate) [Rattus norvegicus]
pH range: 5.5-7 (about half-maximal activity at pH 5.5 and 7) [Rattus norvegicus]; 5.5-7 ((Man)8(GlcNAc)2-peptide as substrate) [Rattus norvegicus]
Temperature optimum: 37 °C (assay at) [Rattus norvegicus]
Thermal stability: 50 °C (90 min, about 60-70% loss of activity) [Rattus norvegicus]
Storage: 4°C, 1 mg protein/ml, in 50 mM phosphate buffer, pH 6.5, 5 mM MgCl2, 0.1% Triton X-100, 30 days [Rattus norvegicus]
Purification: partial [Rattus norvegicus]

Forsee, W.T.; Springfield, J.D.; Schutzbach, J.S. Effect of phospholipids on alpha-1,2-mannosidase activity (1982), J. Biol. Chem., 257, 9963-9967.
Organisms: Oryctolagus cuniculus
Substrates and products: Manalpha(1-6)(Manalpha(1-3))Manalpha(1-6)(Manalpha(1-3))Manbeta(1-4)GlcNAcbeta(1-4)GlcNAc + H2O -> (Man)4(GlcNAc)2 + (Man)3(GlcNAc)2 + D-mannose (i.e. Manalpha(1-2)Manalpha(1-2)Manalpha(1-3) (Manalpha(1-6))ManbetaGlcNAc-betaGlcNAc)
Activators (+): no activation by negatively charged phospholipids, dibutyryl-phosphocholine; phosphatidylcholine (activation, with acyl-chains of different lengths, above C-4); phosphatidylethanolamine (activation, in the presence of 3.5 mM Triton X-100); Triton X-100 (activation together with zwitterionic phospholipids); Zwitterionic phospholipids (activation, required for solubilized and purified enzyme, independent of acyl chain length or degree of saturation, an ordered lipid structure of either micelles or bilayers, mixed micelles together with Triton X-100)
Localisation: membrane; microsome
Source tissue: liver
pH optimum: 5.5-6.5 (in the presence of egg yolk lyso-phosphatidylcholine); 6.5 (in the presence of soybean phosphatidylinositol)
pH range: 5.2-7.3 (about half-maximal activity at pH 5.2 and 7.3, in the presence of egg yolk lyso-phosphatidylcholine); 5.5-7.5 (about half-maximal activity at pH 5.5 and 7.5, in the presence of soybean phosphatidylinositol)
Temperature optimum: 37 °C (assay at)
Purification: partial, solubilization requires non-ionic detergents

Chandrasekaran, E.V.; Savila, M.; Nixon, D.; Mendicino, J. Purification and properties of alpha-D-mannose:beta-1,2-N-acetylglucosaminyl-transferases and alpha-D-mannosidases from human adenocarcinoma (1984), Cancer Res., 44, 4059-4068.
Organisms: Homo sapiens
Substrates and products: Manalpha(1-2)Manalpha(1-6)(Manalpha(1-2)Manalpha(1-3))Manalpha(1-6)Manalpha(1-2)Manalpha(1-2)Manalpha(1-3)Manbeta(1-4)GlcNAcbeta(1-4)GlcNAc + H2O -> (Man)6(GlcNAc)2 + D-mannose (i.e. (Man)9(GlcNAc)2); Manalpha(1-6)(Manalpha(1-3))Manalpha(1-6)(Manalpha(1-2)Manalpha(1-3))Manbeta(1-4)GlcNAcbeta(1-4)GlcNAc + H2O -> (Man)5(GlcNAc)2-Asn + D-mannose (i.e. GPIV; product: major product formed, 3.5 mol mannose/mol GP IV per h); Manalpha(1-6)(Manalpha(1-3))Manalpha(1-6)(Manalpha(1-2)Manalpha(1-3))Manbeta(1-4)GlcNAcbeta(1-4)GlcNAc + H2O -> (Man)5(GlcNAc)2-Asn + D-mannose (i.e. GPIV; product: i.e. GPI); no substrate: GP III; no substrate: (Man)5(GlcNAc)2-Asn (i.e. GPI)
Localisation: membrane; microsome
Source tissue: colonic adenocarcinoma cell; hepatoma cell
Temperature optimum: 37 °C (assay at)
Purification: partial

Palamarczyk, G.; Mitchell, M.; Smith, P.W.; Fleet, G.W.; Elbein, A.D. 1,4-Dideoxy-1,4-imino-D-mannitol inhibits glycoprotein processing and mannosidase (1985), Arch. Biochem. Biophys., 243, 35-45.
Organisms: Rattus norvegicus
Natural substrates and products: Manalpha(1-2)Manalpha(1-6)(Manalpha(1-2)Manalpha(1-3))Manalpha(1-6)Manalpha(1-2)Manalpha(1-2)Manalpha(1-3)Manbeta(1-4)GlcNAc + 4 H2O -> (Man)5GlcNAc + 4 D-mannose
Substrates and products: Manalpha(1-2)Manalpha(1-6)(Manalpha(1-2)Manalpha(1-3))Manalpha(1-6)Manalpha(1-2)Manalpha(1-2)Manalpha(1-3)Manbeta(1-4)GlcNAc + 4 H2O -> (Man)5GlcNAc + 4 D-mannose (removes all 4 alpha1,2-linked mannosyl residues)
Inhibitors (-): 1,4-Dideoxy-1,4-imino-D-mannitol (in vitro and in vivo)
Source tissue: liver
Purification: partial

Schweden, J.; Legler, G.; Bause, E. Purification and characterization of a neutral processing mannosidase from calf liver acting on (Man)9(GlcNAc)2 oligosaccharides (1986), Eur. J. Biochem., 157, 563-570.
Organisms: Bos taurus
Protein: calf
Substrates and products: (Glc)1(Man)9(GlcNAc)2 + H2O -> ? + D-mannose (removal of one alpha1,2-linked mannose); (Glc)3(Man)9(GlcNAc)2 + H2O -> ? + D-mannose (removal of one alpha1,2-linked mannose); Manalpha(1-2)Manalpha(1-6)(Manalpha(1-2)Manalpha(1-3))Manalpha(1-6)Manalpha(1-2)Manalpha(1-2)Manalpha(1-3)Manbeta(1-4)GlcNAcbeta(1-4)GlcNAc + H2O -> (Man)6(GlcNAc)2 + D-mannose (removes 3 of the 4 alpha1,2-linked mannosyl residues); Manalpha(1-2)Manalpha(1-6)(Manalpha(1-3))Manalpha(1-6)(Manalpha(1-2)Manalpha(1-2)Manalpha(1-3))Manbeta(1-4)GlcNAcbeta(1-4)GlcNAc + H2O -> ? + D-mannose; Manalpha(1-2)Manalpha(1-6)(Manalpha(1-3))Manalpha(1-6)(Manalpha(1-2)Manalpha(1-3))Manbeta(1-4)GlcNAcbeta(1-4)GlcNAc + H2O -> ? + D-mannose; little or no activity with 4-methylumbelliferyl-alpha-mannoside, aryl-alpha-D-mannosides
Metals and ions: divalent cations (requirement)
Inhibitors (-): 1-deoxymannojirimycin; Cu2+; EDTA (Ca2+ restores); N-5-Carboxypentyldeoxymannojirimycin; N-Methyl-deoxymannojirimycin; Ni2+
Localisation: endoplasmic reticulum; membrane; microsome
Source tissue: liver
Subunits: x * 56000, SDS-PAGE
Molecular weight: 56000 Da (x * 56000, SDS-PAGE)
pH optimum: 6-6.2
pH range: 5.5-7 (about half-maximal activity at pH 5.5 and 7)
Temperature optimum: 37 °C (assay at)

Kobata, A.; Amano, J. alpha-Mannosidases I and II from Aspergillus saitoi (1987), Methods Enzymol., 138, 779-785.
Organisms: Aspergillus phoenicis
Substrates and products: (Manalpha(1-2))nManalpha(1-6)(Manalpha(1-3))Manalpha(1-6)(Manalpha(1-3)) Manbeta(1-4)GlcNAcbeta(1-4)GlcNAc + H2O -> Manalpha1-6(Manalpha1-3)Manalpha1-6(Manalpha1-3)Manbeta1-4GlcNAc beta1-4GlcNAc + D-mannose; Manalpha(1-2)Manalpha(1-3)Manbeta(1-4)GlcNAc + H2O -> ? + D-mannose; no hydrolysis of alpha1,3-linkages; no hydrolysis of alpha1,6-linkages
Metals and ions: divalent cations (not)
KM: 1.25 mM for Manalpha(1-2)Manalpha(1-3)Manbeta(1-4)GlcNAc
Specific activity: 34.6 µmol/min/mg (37°C, pH 5.0)
Source tissue: culture medium (commercially available under the name of Morushin); mycelium (commercially available under the name of Morushin)
pH optimum: 5
Temperature optimum: 37 °C (assay at)
Storage: -20°C, in 10 mM sodium acetate buffer, pH 5, with or without 1 mM CaCl2, at least 4 months; 4°C, in 10 mM sodium acetate buffer, pH 5, with or without 1 mM CaCl2, at least 4 months

Kaushal, G.P.; Elbein, A.D. Glycoprotein processing enzymes of plants (1989), Methods Enzymol., 179, 452-475.
Organisms: Vigna radiata var. radiata
Natural substrates and products: Manalpha(1-2)Manalpha(1-6)(Manalpha(1-2)Manalpha(1-3))Manalpha(1-6)Manalpha(1-2)Manalpha(1-2)Manalpha(1-3)Manbeta(1-4)GlcNAc + 4 H2O -> (Man)5GlcNAc + 4 D-mannose
Substrates and products: Manalpha(1-2)Manalpha(1-6)(Manalpha(1-2)Manalpha(1-3))Manalpha(1-6)Manalpha(1-2)Manalpha(1-2)Manalpha(1-3)Manbeta(1-4)GlcNAc + 4 H2O -> (Man)5GlcNAc + 4 D-mannose (removes all 4 alpha1,2-linked mannosyl residues)
Metals and ions: Ca2+ (activation); Ca2+ (5 mM); Mg2+ (activation); Mg2+ (slight); Mn2+
Activators (+): Triton X-100 (activation); Triton X-100 (0.1%)
Inhibitors (-): 1,4-Dideoxy-1,4-imino-D-mannitol (not); 1-deoxymannojirimycin; alpha1,2-Linked oligosaccharides; alpha1,3-Linked oligosaccharides; EDTA (Ca2+ restores); mannosamine; no inhibition by mannose, alpha1,6-linked mannose oligosaccharide, castanospermine, deoxynojirimycin, 2,5-dihydroxymethyl-3,4-dihydroxypyrrolidine
Localisation: membrane; microsome
pH optimum: 5.5-6
Temperature optimum: 37 °C (assay at)
Storage: 4°C, in buffer with 10% glycerol, a few days, at early stage of purification at least 2 weeks

Schweden, J.; Bause, E. Characterization of trimming Man9-mannosidase from pig liver. Purification of a catalytically active fragment and evidence for the transmembrane nature of the intact 65 kDa enzyme (1989), Biochem. J., 264, 347-355.
Organisms: Sus scrofa
Substrates and products: Manalpha(1-2)Manalpha(1-6)(Manalpha(1-2)Manalpha(1-3))Manalpha(1-6)Manalpha(1-2)Manalpha(1-2)Manalpha(1-3)Manbeta(1-4)GlcNAcbeta(1-4)GlcNAc + H2O -> (Man)6(GlcNAc)2 + D-mannose (removes 3 of the 4 alpha1,2-linked mannosyl residues); Manalpha(1-2)Manalpha(1-6)(Manalpha(1-2)Manalpha(1-3))Manalpha(1-6)Manalpha(1-2)Manalpha(1-2)Manalpha(1-3)Manbeta(1-4)GlcNAcbeta(1-4)GlcNAc + H2O -> (Man)6(GlcNAc)2 + D-mannose (highly active on alpha(1-2) linked mannooligosaccharides); Manalpha(1-2)Manalpha(1-6)(Manalpha(1-3))Manalpha(1-6)(Manalpha(1-2)Manalpha(1-2)Manalpha(1-3))Manbeta(1-4)GlcNAcbeta(1-4)GlcNAc + H2O -> ? + D-mannose; Manalpha(1-2)Manalpha(1-6)(Manalpha(1-3))Manalpha(1-6)(Manalpha(1-2)Manalpha(1-3))Manbeta(1-4)GlcNAcbeta(1-4)GlcNAc + H2O -> ? + D-mannose; Manalpha(1-6)(Manalpha(1-3))Manalpha(1-6)(Manalpha(1-2)Manalpha(1-3))Manbeta(1-4)GlcNAc + H2O -> (Man)5(GlcNAc)2 + D-mannose (very poor substrate); no substrate: 4-methylumbelliferyl-alpha-mannoside; pig liver enzyme substrate specificity resembles that of calf liver enzyme
Metals and ions: Ca2+ (activation); Ca2+ (most effective cation); Mg2+ (activation); Mg2+ (less effective than Ca2+); Zn2+ (activation, less effective than Ca2+)
Inhibitors (-): 1-deoxymannojirimycin; Basic sugar analogs of mannose (strong); Cu2+; no inhibition by swainsonine; no or little inhibition by N,N-dimethyl-1-deoxymannojirimycin; N-Methyl-deoxymannojirimycin
Localisation: membrane; microsome (trans-membrane protein with cytosolic domain)
Source tissue: liver
Subunits: monomer (1 * 49000, SDS-PAGE)
Molecular weight: 49000 Da (1 * 49000, SDS-PAGE); 65000 Da (detected in freshly prepared crude microsomal extracts using polyclonal antibodies, during purification the native enzyme, MW 65000, loses a membrane-spanning domain without losing its catalytic activity)
pH optimum: 6
pH range: 5.2-6.7 (about half-maximal activity at pH 5.2 and 6.7)
Temperature optimum: 37 °C (assay at)
Stability: native enzyme protein is highly susceptible to proteolytic cleavage, not by glucopeptidase F
Purification: affinity chromatography on immobilized N-5-carboxypentyl-1-deoxymannojirimycin

Tulsiani, D.R.P.; Touster, O. Mannosidase IA from rat liver Golgi membranes (1989), Methods Enzymol., 179, 446-451.
Organisms: Rattus norvegicus
Natural substrates and products: Manalpha(1-2)Manalpha(1-6)(Manalpha(1-2)Manalpha(1-3))Manalpha(1-6)Manalpha(1-2)Manalpha(1-2)Manalpha(1-3)Manbeta(1-4)GlcNAc + 4 H2O -> (Man)5GlcNAc + 4 D-mannose
Substrates and products: Manalpha(1-2)Manalpha(1-6)(Manalpha(1-2)Manalpha(1-3))Manalpha(1-6)Manalpha(1-2)Manalpha(1-2)Manalpha(1-3)Manbeta(1-4)GlcNAc + 4 H2O -> (Man)5GlcNAc + 4 D-mannose (the terminal mannose on the middle antenna appears to be the most susceptible residue); Manalpha(1-2)Manalpha(1-6)(Manalpha(1-3))Manalpha(1-6)(Manalpha(1-2)Manalpha(1-2)Manalpha(1-3))Manbeta(1-4)GlcNAc + H2O -> ? + D-mannose; Manalpha(1-2)Manalpha(1-6)(Manalpha(1-3))Manalpha(1-6)(Manalpha(1-2)Manalpha(1-3))Manbeta(1-4)GlcNA + H2O -> ? + D-mannose; Manalpha(1-6)(Manalpha(1-3))Manalpha(1-6)(Manalpha(1-2)Manalpha(1-3))Manbeta(1-4)GlcNAcbeta(1-4)GlcNAc-Asn + H2O -> ? + D-mannose; Manalpha(1-6)(Manalpha(1-3))Manalpha(1-6)(Manalpha(1-3))Manbeta(1-4)GlcNAcbeta(1-4)GlcNAc + H2O -> (Man)4(GlcNAc)2 + (Man)3(GlcNAc)2 + D-mannose (without alpha-1,2-linked mannose residues: no substrate)
Activators (+): Triton X-100 (requirement); Triton X-100 (0.12%, no activation at 0.07% and below)
Inhibitors (-): 1-deoxymannojirimycin (reversible); Co2+; Cu2+; EDTA; no inhibition by Ca2+; no inhibition by Mg2+; p-chloromercuriphenylsulfonic acid; Tris
Localisation: Golgi membrane; membrane
Source tissue: liver
Post-translational modification: glycoprotein (0.88% hexoses)
Subunits: tetramer (4 * 57000-58000, SDS-PAGE)
Molecular weight: 230000 Da (PAGE)
pH optimum: 6
Temperature optimum: 37 °C (assay at)
Storage: 0-4°C, in 10 mM potassium phosphate buffer, pH 7.2, 0.5% Triton X-100, 4-6 months
Purification: mannosidase IA

Kimura, Y.; Yamaguchi, O.; Suehisa, H.; Tagaki, S. In vitro hydrolysis of oligomannose-type sugar chains by an alpha-1,2-mannosidase from microsomes of developing castor bean cotyledons (1991), Biochim. Biophys. Acta, 1075, 6-11.
Organisms: Ricinus communis
Protein: castor bean
Substrates and products: Man6GlcNAc + H2O -> Man5GlcNAc + D-mannose; Manalpha(1-6)(Manalpha(1-3))Manalpha(1-6)(Manalpha(1-2)Manalpha(1-3))Manbeta(1-4)GlcNAc + H2O -> (Man)5(GlcNAc)2 + D-mannose (pyridylamino derivative of Manalpha(1-6)(Manalpha(1-3))Manalpha(1-6)Manalpha(1-2)Manalpha(1-3)ManbetaGlcNAc2; product: i.e. pyridylamino derivative of (Manalpha(1-3))Manbeta(1-4)GlcNAcbeta(1-4)GlcNAc); no substrate: (Man)4-(GlcNAc)2; pyridylamino derivative of (Man)9(GlcNAc)2 + H2O -> pyridylamino derivative of (Man)5(GlcNAc)2 + D-mannose (product: after 120 h incubation, via specific intermediates: overview)
Metals and ions: Ca2+ (slight activation); Ca2+ (activation)
Inhibitors (-): 1-deoxymannojirimycin; Cd2+ (strong); Cu2+ (strong); EDTA; Fe3+ (strong); Hg2+ (strong); Sn2+ (strong); Ti4+ (strong); Tris; Zn2+
KM: 0.26 mM for Man6GlcNAc (40°C, pH 5.5)
Specific activity: 0.0000036 µmol/min/mg (40°C, pH 5.5)
Source tissue: cotyledon; seedling
pH optimum: 5.5-6
Temperature optimum: 40 °C (assay at)
Purification: partial

Elbein, A.D. Glycosidase inhibitors: inhibitors of N-linked oligosaccharide processing (1991), FASEB J., 5, 3055-3063.
Organisms: Embryophyta, Rattus norvegicus
Inhibitors (-): 1,4-Dideoxy-1,4-imino-D-mannitol (not) [Embryophyta, Rattus norvegicus]; 1-deoxymannojirimycin (mannose analog, in vivo and in vitro; rat liver enzyme) [Rattus norvegicus]; kifunensine (plant and animal Golgi mannosidase I) [Embryophyta, Rattus norvegicus]; no inhibition by mannostatin A [Rattus norvegicus]; N-Methyl-deoxymannojirimycin [Rattus norvegicus]
Localisation: Golgi membrane (cis-Golgi) [Rattus norvegicus, Embryophyta]
Source tissue: liver [Rattus norvegicus]

Bause, E.; Breuer, W.; Schweden, J.; Roeser, R.; Geyer, R. Effect of substrate structure on the activity of Man9-mannosidase from pig liver involved in N-linked oligosaccharide processing (1992), Eur. J. Biochem., 208, 451-457.
Organisms: Sus scrofa
Natural substrates and products: Manalpha(1-2)Manalpha(1-6)(Manalpha(1-2)Manalpha(1-3))Manalpha(1-6)Manalpha(1-2)Manalpha(1-2)Manalpha(1-3)Manbeta(1-4)GlcNAc + 4 H2O -> (Man)5GlcNAc + 4 D-mannose
Substrates and products: Manalpha(1-2)Manalpha(1-6)(Manalpha(1-2)Manalpha(1-3))Manalpha(1-6)Manalpha(1-2)Manalpha(1-2)Manalpha(1-3)Manbeta(1-4)GlcNAcbeta(1-4)GlcNAc + H2O -> (Man)6(GlcNAc)2 + D-mannose (removes 3 of the 4 alpha1,2-linked mannosyl residues); Manalpha(1-2)Manalpha(1-6)(Manalpha(1-2)Manalpha(1-3))Manalpha(1-6)Manalpha(1-2)Manalpha(1-2)Manalpha(1-3)Manbeta(1-4)GlcNAcbeta(1-4)GlcNAc + H2O -> (Man)6(GlcNAc)2 + D-mannose (intact chitobiose core affects Man9-mannosidase specificity: reduction or removal of terminal N-acetylglucosamine residue increases hydrolytic susceptibility of the fourth alpha1,2-mannosyl-linkage); Manalpha(1-2)Manalpha(1-6)(Manalpha(1-2)Manalpha(1-3))Manalpha(1-6)Manalpha(1-2)Manalpha(1-2)Manalpha(1-3)Manbeta(1-4)GlcNAcbeta(1-4)GlcNAc-hexapeptide + H2O -> (Man)6(GlcNAc)2-hexapeptide + D-mannose (substrate specificity not influenced by peptide moiety, removes 3 mannose residues); Manalpha(1-6)(Manalpha(1-3))Manalpha(1-6)(Manalpha(1-2)Manalpha(1-3))Manbeta(1-4)GlcNAc + H2O -> (Man)5(GlcNAc)2 + D-mannose (very poor substrate); no substrate: 4-methylumbelliferyl-alpha-mannoside
Inhibitors (-): 1-deoxymannojirimycin (strong); N-5-Carboxypentyldeoxymannojirimycin (strong)
KM: kinetic constants of various substrate derivatives
Localisation: endoplasmic reticulum
Source tissue: liver
Subunits: monomer (1 * 49000, SDS-PAGE)
Molecular weight: 49000 Da (1 * 49000, SDS-PAGE)
Stability: enzyme loses a membrane-spanning domain during purification which does not alter its catalytic properties

Ren, J.; Bretthauer, R.K.; Castellino, F.J. Purification and properties of a Golgi-derived (alpha 1,2)-mannosidase-I from baculovirus-infected lepidopteran insect cells (IPLB-SF21AE) with preferential activity toward mannose6-N-acetylglucosamine2 (1995), Biochemistry, 34, 2489-2495.
Organisms: Spodoptera frugiperda
Protein: IPLB-SF-21AE, baculovirus-infected
Substrates and products: Manalpha(1-6)(Manalpha(1-3))Manalpha(1-6)(Manalpha(1-2)Manalpha(1-3))Manbeta(1-4)GlcNAc + H2O -> (Man)5(GlcNAc)2 + D-mannose (preferred substrate); ovalbumin glycopeptide + H2O -> ? + D-mannose
Metals and ions: Ca2+ (activation)
Inhibitors (-): 1-deoxymannojirimycin
Localisation: Golgi membrane
Subunits: x * 63000, SDS-PAGE
Molecular weight: 63000 Da (x * 63000, SDS-PAGE)
pH optimum: 6
pH range: 5.3-6.6 (about half-maximal activity at pH 5.3 and 6.6)
Temperature optimum: 37 °C (assay at)

Maruyama, Y.; Nakajima, T.; Ichishima, E. A 1,2-alpha-D-mannosidase from a Bacillus sp.: purification, characterization, and mode of action (1994), Carbohydr. Res., 251, 89-98.
Organisms: Bacillus sp. (in: Bacteria), Bacillus sp. (in: Bacteria) M-90
Protein: M-90 [Bacillus sp. (in: Bacteria), Bacillus sp. (in: Bacteria) M-90]
Natural substrates and products: Manalpha(1-2)Manalpha(1-6)(Manalpha(1-2)Manalpha(1-3))Manalpha(1-6)Manalpha(1-2)Manalpha(1-2)Manalpha(1-3)Manbeta(1-4)GlcNAc + 4 H2O -> (Man)5GlcNAc + 4 D-mannose [Bacillus sp. (in: Bacteria), Bacillus sp. (in: Bacteria) M-90]
Substrates and products: alpha-1,2-linked mannotetraose + H2O -> ? + D-mannose [Bacillus sp. (in: Bacteria), Bacillus sp. (in: Bacteria) M-90]; baker's yeast mannan + H2O -> ? + D-mannose (alpha-1,2-linked side-chains) [Bacillus sp. (in: Bacteria), Bacillus sp. (in: Bacteria) M-90]; Manalpha(1-2)Manalpha(1-6)(Manalpha(1-2)Manalpha(1-3))Manalpha(1-6)Manalpha(1-2)Manalpha(1-2)Manalpha(1-3)Manbeta(1-4)GlcNAc + 4 H2O -> (Man)5GlcNAc + 4 D-mannose (i.e. (Man)9GlcNAc, specific for alpha-1,2-linked mannose residues) [Bacillus sp. (in: Bacteria), Bacillus sp. (in: Bacteria) M-90]; no substrate: 1,2-alpha-D-mannobiitol [Bacillus sp. (in: Bacteria), Bacillus sp. (in: Bacteria) M-90]
Metals and ions: Ca2+ (not) [Bacillus sp. (in: Bacteria)]
Inhibitors (-): 1-deoxymannojirimycin (not) [Bacillus sp. (in: Bacteria)]; EDTA [Bacillus sp. (in: Bacteria)]
Source tissue: culture supernatant [Bacillus sp. (in: Bacteria)]
Subunits: dimer (2 * 190000) [Bacillus sp. (in: Bacteria)]
Molecular weight: 190000 Da (2 * 190000) [Bacillus sp. (in: Bacteria)]; 380000 Da [Bacillus sp. (in: Bacteria)]
pH optimum: 7 [Bacillus sp. (in: Bacteria)]
pI: 3.6 (isoelectric focussing) [Bacillus sp. (in: Bacteria)]

Mulakala, C.; Reilly, P.J. Understanding protein structure-function relationships in family 47 a-1,2-mannosidases through computational docking of ligands (2002), Proteins Struct. Funct. Genet., 49, 125-134.
Organisms: Saccharomyces cerevisiae
Reaction and mechanism: Man9GlcNAc2-[protein] + 4 H2O = Man5GlcNAc2-[protein] + 4 beta-D-mannopyranose (model for substrate and conformer selectivity, mechanism, computational study)
Specific activity: model for substrate and conformer specificity, computational study

Schneikert, J.; Herscovics, A. Two naturally occurring mouse alpha-1,2-mannosidase IB cDNA clones differ in three point mutations. Mutation of Phe592 to Ser592 is sufficient to abolish enzyme activity (1995), J. Biol. Chem., 270, 17736-17740.
Organisms: Mus musculus
Protein: CD1 and C3H/An
Variants: F468L (naturally occuring mutation, retains enzymic activity but defective in secretion of enzyme); F592S (naturally occuring mutation, no enzymic activity); M411T (naturally occuring mutation, retains enzymic activity but defective in secretion of enzyme)

Shah, N.; Kuntz, D.A.; Rose, D.R. Comparison of kifunensine and 1-deoxymannojirimycin binding to class I and II alpha-mannosidases demonstrates different saccharide distortions in inverting and retaining catalytic mechanisms (2003), Biochemistry, 42, 13812-13816.
Organisms: Homo sapiens
Crystal structure: in complex with kifunensine

Bonay, P.; Fresno, M. Isolation and purification of a neutral alpha(1,2)-mannosidase from Trypanosoma cruzi (1999), Glycobiology, 9, 423-433.
Organisms: Trypanosoma cruzi
Protein: intracellular protozoan, causes Chagas disease in humans, epimastigote stage
Substrates and products: Manalpha(1-2)Manalpha(1-6)(Manalpha(1-2)Manalpha(1-3))Manalpha(1-6)Manalpha(1-2)Manalpha(1-2)Manalpha(1-3)Manbeta(1-4)GlcNAc + 4 H2O -> (Man)5GlcNAc + 4 D-mannose (product: product is Man6GlcNAc); no hydrolysis of alpha1,3-linkages; no hydrolysis of alpha1,6-linkages; p-nitrophenyl-alpha-D-mannoside + H2O -> 4-nitrophenol + D-mannose
Metals and ions: Co2+ (activation); Ni2+ (activation)
Inhibitors (-): 1-deoxymannojirimycin (not significantly); D-mannono-delta-lactam; D-mannono-gamma-lactone; EDTA (strong); Fe2+ (strong); kifunensine; swainsonine
Ki: 0.0001 mM for swainsonine (pH 6.1, 37°C); 0.002 mM for D-mannono-delta-lactam (pH 6.1, 37°C); 0.006 mM for kifunensine (pH 6.1, 37°C)
KM: 0.087 mM for p-nitrophenyl-alpha-D-mannoside (37°C, pH 6.1)
Subunits: dimer (2 * 76000, SDS-PAGE)
Molecular weight: 76000 Da (2 * 76000, SDS-PAGE); 150000-160000 Da (gel filtration)
pH optimum: 5.9-6.5
Purification: partial